Regulator: DAB2IP
Type: protein
Organism: Homo sapiens
Identifier: Q5VWQ8
Protein name: Disabled homolog 2-interacting protein

Targets:
1. DAB2IP down-regulates Cell_migration (phenotype) (indirect). PMID 27858941
2. DAB2IP destabilizes HIF1A (indirect). PMID 27476001
3. DAB2IP down-regulates Survival (phenotype) (indirect). PMID 27858941
4. DAB2IP up-regulates the activity of ERN1 by binding. PMID 27858941
5. DAB2IP up-regulates the activity of GATA1 by binding. PMID 27858941
6. DAB2IP up-regulates the activity of GSK3B by binding. PMID 20080667
7. DAB2IP up-regulates the activity of MAP3K5 by binding. PMID 27858941
8. DAB2IP up-regulates the activity of PP2Ca_R1A_Bd (complex) by binding. PMID 20080667
9. DAB2IP down-regulates the activity of 14-3-3 (protein family) by binding. PMID 27858941
10. DAB2IP down-regulates the activity of AKT (protein family) by binding. PMID 27858941
11. DAB2IP down-regulates the activity of AR by binding. PMID 27858941
12. DAB2IP down-regulates the activity of JAK2 by binding. PMID 27858941
13. DAB2IP down-regulates the activity of PIK3CA by binding. PMID 27858941
14. DAB2IP down-regulates the activity of PIK3R1 by binding. PMID 27858941
15. DAB2IP down-regulates the activity of STAT3 by binding. PMID 26512963
16. DAB2IP down-regulates the activity of HRAS as a GTPase-activating protein. PMID 27858941
17. DAB2IP down-regulates the activity of KRAS as a GTPase-activating protein. PMID 27858941
18. DAB2IP down-regulates the activity of NRAS as a GTPase-activating protein. PMID 27858941
19. DAB2IP down-regulates the quantity of CTNNB1 by relocalization. PMID 20080667
20. DAB2IP represses the expression of KIT by transcriptional regulation (indirect). PMID 27858941
21. DAB2IP represses the expression of PROX1 by transcriptional regulation (indirect). PMID 27476001
22. DAB2IP represses the expression of ZEB1 by transcriptional regulation (indirect). PMID 27858941